Organism: Saccharomyces cerevisiae S288C

Components:
SMC1 (Structural maintenance of chromosomes protein 1, UniProt P32908)
IRR1 (Cohesin subunit SCC3, UniProt P40541)
SMC3 (Structural maintenance of chromosomes protein 3, UniProt P47037)
MCD1 (Sister chromatid cohesion protein 1, UniProt Q12158)

PDB structures: 1w1w, 4UX3
Evidence: physical interaction evidence used in manual assertion (ECO:0000353); intact:EBI-2653542
References: PMID 20436296

Complex: Nuclear mitotic cohesin complex
Complex Portal accession: CPX-1867
Also called: Cohesin complex

Required for sister chromatid cohesion during cell division, which enables cells to attach sister kinetochores to microtubules with opposing polarity (bi-orientation) and subsequently resists the tendency of these microtubules to pull chromatids toward opposite spindle poles. Before the commencement of replication, the cohesin complex (CPX-1408) is loaded onto DNA. The arms of the Smc1/3 molecules embrace the DNA, thereby forming a ring of approx. 40 nm diameter. The head domains of Smc1 and Smc3 are locked together by Scc1. Cohesion might be generated as the replication fork passes through the ring, entrapping both sister chromatids inside. At the metaphase to anaphase transition, Scc1 is cleaved by separase, thereby opening the lock of the Smc1/3 head domains. The ring opens and sister chromatids can be pulled to opposite spindle poles.

Properties: The two SMC subunits, SMC1 and SMC3 form a stable heterodimer via hinge domains situated at one end of the long antiparallel coiled-coil domains. At the other ends of the SMC coiled-coil domains lie the ATPase heads. A kleisin subunit, SCC1, bridges the two ATPase heads to complete the cohesin ring and links them to SCC3.

Gene Ontology: chromatin binding (GO:0003682); establishment of mitotic sister chromatid cohesion (GO:0034087); mitotic cohesin complex (GO:0030892); nucleus (GO:0005634)